Text mining of the figure suggests these Homo sapiens genes: TP53, CDKN2A, CDK4, RB1, PTEN, PIK3CA, EGFR, CDKN2B, MDM2, MDM4, QKI, CYP27B1

Caption: The relationship between the genes in each module from the GBM dataset. (Left) Nodes represent genes in seven modules found by NBM from GBM dataset. Genes with "(A)" appended are amplification mutations, genes with "(D)" appended are deletion mutations, and genes with no annotation are SNVs. Edges connect genes which appear in the same gene set. Color of nodes indicates membership in different signaling pathways as important for GBM: p53, RB and RTK/RAS/PI(3)K signaling pathways. (Right) Known interactions between genes in each driver pathway: inhibit, activate and interact. And p-value of each driver pathway is given from DAVID functional annotation tool whose website is http://david.abcc.ncifcrf.gov/summary.jsp.
Paper: Identifying overlapping mutated driver pathways by constructing gene networks in cancer. Hao Wu, et al. BMC Bioinformatics. 2015;16(Suppl 5):S3-S3. PMC4402595, Figure 2
Pathway figure: Relationship between the genes in each module from the GBM dataset
